Retrograde neurotrophin signalling
Signed pathway graph from Reactome. Organism: Homo sapiens.

- DNAL4 activates or gives rise to (+) Activated TrkA receptor complex:Clathrin-coated vesicle
- Activated TrkA receptor complex:Clathrin-coated vesicle is a complex of DNM1, Clathrin-coated vesicle, Activated TrkA receptor complex, Activated TrkA receptor complex:Clathrin-coated vesicle, SH3GL2, GTP, H2O
- phosphate is released or formed from Activated TrkA receptor complex:Clathrin-coated vesicle, SH3GL2, GTP, H2O
- GDP is released or formed from Activated TrkA receptor complex:Clathrin-coated vesicle, SH3GL2, GTP, H2O

Genes (3): DNAL4, DNM1, SH3GL2